# Feruloyl-polysaccharide
KEGG compound C06741

Reactions:
  Feruloyl-polysaccharide + H2O <=> Ferulate + Polysaccharide (R07292, EC 3.1.1.73)

Comment:
  Generic compound in reaction hierarchy

Cross-references:
  PubChem: 8963
